Transcriptome analysis reveals transforming growth factorB1 prevents extracellular matrix degradation and cell adhesion during the follicular-luteal transition in cows
Transcriptome analysis reveals transforming growth factor-β1 prevents extracellular matrix degradation and cell adhesion during the follicular-luteal transition in cows. Binbin GUO, et al. J Reprod Dev. 2022 Feb;68(1):12-20. PMC8872751, F6

Hypothetical scheme of the signal pathways mediating TGFB1-induced suppression of angiogenesis during follicular-luteal transition in vitro. TGFB1 binds to receptors leading to activation of ERK1/2 and PI3K/Akt signaling pathways and inhibition of ErbB signaling pathway. This suppresses the transcription of CLDN1, CDH1 and ESAM resulting in disruption of the cell adhesion junction, while increasing the expression of SDC1 and COL1A1 that inhibit ECM degradation, and promote the deposition of COL1A1. CLDN1, claudin 1; CDH1, E-cadherin; ESAM, endothelial cell-specific adhesion molecule; SDC1, syndecan-1; COL1A1, collagen type I alpha 1 chain; ECM, extracellular matrix.

Possible Homo sapiens genes, matched automatically to the figure's text: TGFB1, CLDN1, CDH1, ESAM, EGF, SDC1, COL1A1
